A human signalling or metabolic network element (an asterisk marks a variant)

Definition
EspM -> RHOA -> ROCK1/2

Steps
1. EspM (espM) activates RHOA.
2. RHOA activates ROCK1/2 (ROCK1, ROCK2).

Perturbants
- K23653 (EspM)  espM; T3SS effector EspM

Genes
- RHOA; ras homolog family member A (GeneID 387)
- ROCK1; Rho associated coiled-coil containing protein kinase 1 (GeneID 6093)
- ROCK2; Rho associated coiled-coil containing protein kinase 2 (GeneID 9475)

Name of this network: Escherichia EspM to LPA-GNA12/13-Rho signaling pathway
KEGG network element N01089, Homo sapiens
Type: Pathogen

Network maps
- Pathogenic Escherichia coli (nt06180)

Pathways
- Pathogenic Escherichia coli infection (hsa05130)

Diseases
- Enterohemorrhagic Escherichia coli (EHEC) infection (H00277)
- Enteropathogenic Escherichia coli (EPEC) infection (H00278)

References
- Simovitch M et al. EspM inhibits pedestal formation by enterohaemorrhagic Escherichia coli and enteropathogenic E. coli and disrupts the architecture of a polarized epithelial  monolayer. Cell Microbiol 12:489-505 (2010) doi:10.1111/j.1462-5822.2009.01410.x
- Arbeloa A et al. EspM2 is a RhoA guanine nucleotide exchange factor. Cell Microbiol 12:654-64 (2010) doi:10.1111/j.1462-5822.2009.01423.x
